# STC2/HMOX1
Type: complex
Organism: Homo sapiens
Identifier: SIGNOR-C244
Members: STC2, HMOX1

Curated causal relations that act on it:
- HMOX1 (Heme oxygenase 1) is a component of STC2/HMOX1 (complex).
  Evidence (PMID 22503972; COS-7 cell): Stanniocalcin 2, forms a complex with heme oxygenase 1, binds hemin and is a heat shock protein. Taken together, our findings point to three novel functions of STC2, and suggest that STC2 interacts with HO1 to form a eukaryotic 'stressosome' involved in the degradation of heme.
- STC2 (Stanniocalcin-2) is a component of STC2/HMOX1 (complex).
  Evidence (PMID 22503972; COS-7 cell): Stanniocalcin 2, forms a complex with heme oxygenase 1, binds hemin and is a heat shock protein. Taken together, our findings point to three novel functions of STC2, and suggest that STC2 interacts with HO1 to form a eukaryotic 'stressosome' involved in the degradation of heme.